NDC1 (transmembrane protein 48)
Signalling relations curated in SPIKE. Organism: Homo sapiens.

- Upstream: MYC activates (+) NDC1 by transcription regulation. MYC putative target genes [Zeller 2006, PMID 17093053]